yybP-ykoY - Lactobacillaceae
Lactobacillaceae, RegPrecise 3

Regulator family: RF00080
Regulator type: RNA regulatory element
Genomes: Leuconostoc mesenteroides subsp. mesenteroides ATCC 8293 (1 genes); Oenococcus oeni PSU-1 (1 genes); Lactobacillus plantarum WCFS1 (1 genes); Lactobacillus johnsonii NCC 533 (2 genes); Lactobacillus acidophilus NCFM (2 genes); Pediococcus pentosaceus ATCC 25745 (1 genes); Lactobacillus sakei subsp. sakei 23K (1 genes); Lactobacillus delbrueckii subsp. bulgaricus ATCC BAA-365 (1 genes); Lactobacillus casei ATCC 334 (1 genes); Lactobacillus brevis ATCC 367 (1 genes); Lactobacillus rhamnosus GG (1 genes)

Regulated gene orthologs, most conserved first:
- atcL (Calcium-transporting ATPase (EC 3.6.3.8)): 11 of 11 genomes (LEUM_0434, OEOE_1363, lp_0567, LJ0957, LBA1389, PEPE_1523, LSA1568, LBUL_0406, LSEI_1801, LVIS_0947, LGG_01855)
